DUSP22
Type: protein
Organism: Homo sapiens
Identifier: Q9NRW4
Protein name: Dual specificity protein phosphatase 22

Targets:
DUSP22 down-regulates the activity of ESR1 by dephosphorylation at Ser118. PMID 17384676
DUSP22 down-regulates the activity of LCK by dephosphorylation. PMID 27557500
DUSP22 down-regulates the activity of STAT3 by dephosphorylation (indirect). PMID 16636663